Hydrogen sulfide biosynthesis in Thermococcus onnurineus (strain NA1)

Class: Sulfur metabolism

Sub-pathway: sulfite from sulfate
Step 1 of 3: Sulfate adenylyltransferase, gene sat (TON_1707), UniProt B6YUW9, EC 2.7.7.4
  sulfate + ATP + H(+) = adenosine 5'-phosphosulfate + diphosphate [RHEA:18133]
  Evidence for the pathway: by sequence model
